Ortholog: 3-hydroxyacyl-CoA dehydrogenase / enoyl-CoA hydratase / 3-hydroxybutyryl-CoA epimerase
KEGG ortholog K01782
Symbol: fadJ
EC: 1.1.1.35, 4.2.1.17, 5.1.2.3

Reactions catalysed:
(S)-3-Hydroxybutanoyl-CoA + NAD+ <=> Acetoacetyl-CoA + NADH + H+ (R01975)
(S)-3-Hydroxybutanoyl-CoA <=> Crotonoyl-CoA + H2O (R03026)
3-Hydroxypropionyl-CoA <=> Propenoyl-CoA + H2O (R03045)
(S)-3-Hydroxybutanoyl-CoA <=> (R)-3-Hydroxybutanoyl-CoA (R03276)
3-Hydroxyisovaleryl-CoA <=> 3-Methylcrotonyl-CoA + H2O (R04137)
(S)-3-Hydroxydodecanoyl-CoA <=> 2-trans-Dodecenoyl-CoA + H2O (R04170)
(2S,3S)-3-Hydroxy-2-methylbutanoyl-CoA + NAD+ <=> 2-Methylacetoacetyl-CoA + NADH + H+ (R04203)
(2S,3S)-3-Hydroxy-2-methylbutanoyl-CoA <=> 2-Methylbut-2-enoyl-CoA + H2O (R04204)
2-Methylprop-2-enoyl-CoA + H2O <=> (S)-3-Hydroxyisobutyryl-CoA (R04224)
(S)-3-Hydroxyhexadecanoyl-CoA + NAD+ <=> 3-Oxopalmitoyl-CoA + NADH + H+ (R04737)
(S)-3-Hydroxyhexadecanoyl-CoA <=> trans-Hexadec-2-enoyl-CoA + H2O (R04738)
(S)-3-Hydroxytetradecanoyl-CoA + NAD+ <=> 3-Oxotetradecanoyl-CoA + NADH (R04739)
(S)-3-Hydroxytetradecanoyl-CoA <=> trans-Tetradec-2-enoyl-CoA + H2O (R04740)
(S)-3-Hydroxydodecanoyl-CoA + NAD+ <=> 3-Oxododecanoyl-CoA + NADH + H+ (R04741)
(S)-Hydroxydecanoyl-CoA <=> trans-Dec-2-enoyl-CoA + H2O (R04744)
(S)-3-Hydroxyoctanoyl-CoA + NAD+ <=> 3-Oxooctanoyl-CoA + NADH + H+ (R04745)
(S)-3-Hydroxyoctanoyl-CoA <=> trans-Oct-2-enoyl-CoA + H2O (R04746)
(S)-Hydroxyhexanoyl-CoA + NAD+ <=> 3-Oxohexanoyl-CoA + NADH + H+ (R04748)
(S)-Hydroxyhexanoyl-CoA <=> trans-Hex-2-enoyl-CoA + H2O (R04749)
3-Hydroxypimeloyl-CoA + NAD+ <=> 3-Oxopimeloyl-CoA + NADH + H+ (R05305)
cis-2-Methyl-5-isopropylhexa-2,5-dienoyl-CoA + H2O <=> 3-Hydroxy-2,6-dimethyl-5-methylene-heptanoyl-CoA (R06411)
trans-2-Methyl-5-isopropylhexa-2,5-dienoyl-CoA + H2O <=> 3-Hydroxy-2,6-dimethyl-5-methylene-heptanoyl-CoA (R06412)
(3S)-3-Hydroxyadipyl-CoA + NAD+ <=> 3-Oxoadipyl-CoA + NADH + H+ (R06941)
5-Carboxy-2-pentenoyl-CoA + H2O <=> (3S)-3-Hydroxyadipyl-CoA (R06942)
(2E)-5-Methylhexa-2,4-dienoyl-CoA + H2O <=> 3-Hydroxy-5-methylhex-4-enoyl-CoA (R08093)
3-Hydroxy-5-methylhex-4-enoyl-CoA + NAD+ <=> 5-Methyl-3-oxo-4-hexenoyl-CoA + NADH + H+ (R08094)

Pathways:
Fatty acid degradation (map00071)
Valine, leucine and isoleucine degradation (map00280)
Lysine degradation (map00310)
Benzoate degradation (map00362)
Tryptophan metabolism (map00380)
beta-Alanine metabolism (map00410)
Propanoate metabolism (map00640)
Butanoate metabolism (map00650)
Pinene, camphor and geraniol degradation (map00907)
Caprolactam degradation (map00930)
Metabolic pathways (map01100)
Biosynthesis of secondary metabolites (map01110)
Microbial metabolism in diverse environments (map01120)
Carbon metabolism (map01200)
Fatty acid metabolism (map01212)

Modules:
beta-Oxidation (M00087)
Lysine degradation, bacteria, L-lysine => glutarate => succinate/acetyl-CoA (M00957)

Functional classification:
Enzymes > 1. Oxidoreductases > 1.1  Acting on the CH-OH group of donors > 1.1.1  With NAD+ or NADP+ as acceptor > 1.1.1.35  3-hydroxyacyl-CoA dehydrogenase
Enzymes > 4. Lyases > 4.2  Carbon-oxygen lyases > 4.2.1  Hydro-lyases > 4.2.1.17  enoyl-CoA hydratase
Enzymes > 5. Isomerases > 5.1  Racemases and epimerases > 5.1.2  Acting on hydroxy acids and derivatives > 5.1.2.3  3-hydroxybutyryl-CoA epimerase

Genes in model organisms:
Escherichia coli K-12 MG1655: fadJ
Mycobacterium tuberculosis H37Rv: fadB
Pseudomonas aeruginosa PAO1: PA1737

Cross-references:
COG: COG1250 COG1024
GO: 0003857 0004300 0008692

References:
Yamamoto Y et al. Construction of a contiguous 874-kb sequence of the Escherichia coli -K12 genome corresponding to 50.0-68.8 min on the linkage map and analysis of its sequence features. DNA Res 4:91-113 (1997) PMID:9205837
Campbell JW et al. A new Escherichia coli metabolic competency: growth on fatty acids by a novel anaerobic beta-oxidation pathway. Mol Microbiol 47:793-805 (2003) doi:10.1046/j.1365-2958.2003.03341.x
